itaconate degradation

Source: MetaCyc pathway diagram

Processes:
1. itaconate + succinyl-CoA => succinate + itaconyl-CoA
   catalysed by: succinyl-CoA:itaconate CoA transferase
2. GTP + coenzyme A + itaconate => GDP + phosphate + itaconyl-CoA
   catalysed by: (GDP-forming) succinyl-CoA synthetase
3. itaconyl-CoA + H2O => (3S)-citramalyl-CoA
   catalysed by: itaconyl-CoA hydratase
4. (3S)-citramalyl-CoA => acetyl-CoA + pyruvate
   catalysed by: citramalyl-S-[acp] lyase; citramalyl-CoA lyase; MclA

Identifier: PWY-5749
